Reaction: [CysO sulfur-carrier protein]-L-cysteine carboxypeptidase
KEGG reaction R11524

## Equation
[Sulfur-carrier protein]-Gly-Gly-L-Cys + H2O <=> L-Cysteine + Sulfur-carrier protein

## Compounds
* H2O (C00001, H2O)
* L-Cysteine (C00097, C3H7NO2S)
* Sulfur-carrier protein (C15810, C4H7N2O3R)
* [Sulfur-carrier protein]-Gly-Gly-L-Cys (C21437, C7H12N3O4SR)

## Substrate-product pairs
* L-Cysteine / [Sulfur-carrier protein]-Gly-Gly-L-Cys (RC00064)
* Sulfur-carrier protein / [Sulfur-carrier protein]-Gly-Gly-L-Cys (RC00090)

## Enzymes
* [CysO sulfur-carrier protein]-S-L-cysteine hydrolase (EC 3.13.1.6)

## Orthologs
* [CysO sulfur-carrier protein]-S-L-cysteine hydrolase (mec, K21140)
